4-methoxy-2,2'-bipyrrole-5-carbaldehyde (cpd34423) in ModelSEED biochemistry

formula C10H10N2O2, charge 0, mass 190.201; SMILES COc1cc(-c2ccc[nH]2)[nH]c1C=O; InChIKey MQCYELLGZFKAFD-UHFFFAOYSA-N

Synonyms: MBC

MetaCyc CPD-17013

Formed in:
- S-Adenosyl-L-methionine + 4-hydroxy-2,2'-bipyrrole-5-carbaldehyde <=> S-Adenosyl-homocysteine + H+ + 4-methoxy-2,2'-bipyrrole-5-carbaldehyde (rxn41254)
Consumed in:
- ATP + 2-undecylpyrrole + 4-methoxy-2,2'-bipyrrole-5-carbaldehyde <=> ADP + Phosphate + H+ + undecylprodigiosin (rxn42311, EC 6.4.1.-)
- ATP + 4-methoxy-2,2'-bipyrrole-5-carbaldehyde + 2-methyl-3-pentyl-1H-pyrrole => ADP + Phosphate + H+ + prodigiosin (rxn47199)